Hexachlorocyclohexane
Squalius cephalus, Comparative Toxicogenomics Database, MeSH D001556

Interactions in context:
- [Atrazine co-treated with Hexachlorocyclohexane] results in increased activity of CYP1A1 protein (PMID 16740295)
